MNXR110647: R06922

Reaction: 2-Carboxy-2-hydroxy-8-carboxychromene (MNXM6696) = 2-hydroxy-3-carboxybenzylidenepyruvic acid (MNXM6710)
Mass and charge balanced.
EC numbers: 5.3.99.-

The same reaction in each source database:
- KEGG R06922: 2-Carboxy-2-hydroxy-8-carboxychromene <=> 2-Hydroxy-3-carboxybenzalpyruvate
- ModelSEED rxn04731 (R06922): 2-Carboxy-2-hydroxy-8-carboxychromene = 2-Hydroxy-3-carboxybenzalpyruvate
